Organism: Homo sapiens
Source: UniProt family, family

Members (5):
- TFAP2A, TFAP2B, TFAP2C, TFAP2D, TFAP2E

Category: AP-2